A mathematical model (Saccharomyces cerevisiae)

- function_195(Keq_r_0726, Vmax_r_0726, intracellular, kmp_s_0128r_0726, kms_s_0410r_0726, s_0128, s_0410) = Vmax_r_0726 * (1 / kms_s_0410r_0726)^1 * (s_0410^1 - s_0128^1 / Keq_r_0726) / (1 + s_0410 / kms_s_0410r_0726 + 1 + s_0128 / kmp_s_0128r_0726 - 1) / intracellular
- function_196(Keq_r_0728, Vmax_r_0728, intracellular, kmp_s_0149r_0728, kmp_s_1091r_0728, kmp_s_1207r_0728, kms_s_0763_br_0728, kms_s_1070r_0728, kms_s_1096r_0728, s_0149, s_0763_b, s_1070, s_1091, s_1096, s_1207) = Vmax_r_0728 * (1 / kms_s_0763_br_0728)^1 * (1 / kms_s_1070r_0728)^1 * (1 / kms_s_1096r_0728)^1 * (s_0763_b^1 * s_1070^1 * s_1096^1 - s_0149^1 * s_1091^1 * s_1207^1 / Keq_r_0728) / ((1 + s_0763_b / kms_s_0763_br_0728) * (1 + s_1070 / kms_s_1070r_0728) * (1 + s_1096 / kms_s_1096r_0728) + (1 + s_0149 / kmp_s_0149r_0728) * (1 + s_1091 / kmp_s_1091r_0728) * (1 + s_1207 / kmp_s_1207r_0728) - 1) / intracellular
- function_197(Keq_r_0765, Vmax_r_0765, intracellular, kmp_s_0181r_0765, kmp_s_0470r_0765, kms_s_0180r_0765, kms_s_0763_br_0765, s_0180, s_0181, s_0470, s_0763_b) = Vmax_r_0765 * (1 / kms_s_0180r_0765)^1 * (1 / kms_s_0763_br_0765)^1 * (s_0180^1 * s_0763_b^1 - s_0181^1 * s_0470^1 / Keq_r_0765) / ((1 + s_0180 / kms_s_0180r_0765) * (1 + s_0763_b / kms_s_0763_br_0765) + (1 + s_0181 / kmp_s_0181r_0765) * (1 + s_0470 / kmp_s_0470r_0765) - 1) / intracellular
- function_198(Keq_r_0771, Vmax_r_0771, intracellular, kmp_s_0446r_0771, kmp_s_0481r_0771, kms_s_0400r_0771, kms_s_0521r_0771, s_0400, s_0446, s_0481, s_0521) = Vmax_r_0771 * (1 / kms_s_0400r_0771)^1 * (1 / kms_s_0521r_0771)^1 * (s_0400^1 * s_0521^1 - s_0446^1 * s_0481^1 / Keq_r_0771) / ((1 + s_0400 / kms_s_0400r_0771) * (1 + s_0521 / kms_s_0521r_0771) + (1 + s_0446 / kmp_s_0446r_0771) * (1 + s_0481 / kmp_s_0481r_0771) - 1) / intracellular
- function_199(Keq_r_0779, Vmax_r_0779, intracellular, kmp_s_0400r_0779, kmp_s_1430r_0779, kms_s_0446r_0779, kms_s_1411r_0779, s_0400, s_0446, s_1411, s_1430) = Vmax_r_0779 * (1 / kms_s_0446r_0779)^1 * (1 / kms_s_1411r_0779)^1 * (s_0446^1 * s_1411^1 - s_0400^1 * s_1430^1 / Keq_r_0779) / ((1 + s_0446 / kms_s_0446r_0779) * (1 + s_1411 / kms_s_1411r_0779) + (1 + s_0400 / kmp_s_0400r_0779) * (1 + s_1430 / kmp_s_1430r_0779) - 1) / intracellular
- function_200(Keq_r_0783, Vmax_r_0783, intracellular, kmp_s_0369r_0783, kmp_s_0763_br_0783, kmp_s_0917r_0783, kms_s_0805r_0783, kms_s_1117r_0783, s_0369, s_0763_b, s_0805, s_0917, s_1117) = Vmax_r_0783 * (1 / kms_s_0805r_0783)^1 * (1 / kms_s_1117r_0783)^1 * (s_0805^1 * s_1117^1 - s_0369^1 * s_0763_b^1 * s_0917^1 / Keq_r_0783) / ((1 + s_0805 / kms_s_0805r_0783) * (1 + s_1117 / kms_s_1117r_0783) + (1 + s_0369 / kmp_s_0369r_0783) * (1 + s_0763_b / kmp_s_0763_br_0783) * (1 + s_0917 / kmp_s_0917r_0783) - 1) / intracellular
- function_207(Keq_r_0847, Vmax_r_0847, intracellular, kmp_s_0090r_0847, kmp_s_0511r_0847, kmp_s_0763_br_0847, kms_s_0485r_0847, kms_s_1020r_0847, s_0090, s_0485, s_0511, s_0763_b, s_1020) = Vmax_r_0847 * (1 / kms_s_0485r_0847)^1 * (1 / kms_s_1020r_0847)^1 * (s_0485^1 * s_1020^1 - s_0090^1 * s_0511^1 * s_0763_b^2 / Keq_r_0847) / ((1 + s_0485 / kms_s_0485r_0847) * (1 + s_1020 / kms_s_1020r_0847) + (1 + s_0090 / kmp_s_0090r_0847) * (1 + s_0511 / kmp_s_0511r_0847) * (1 + s_0763_b / kmp_s_0763_br_0847) - 1) / intracellular
- function_208(Keq_r_0850, Vmax_r_0850, intracellular, kmp_s_0470r_0850, kmp_s_1233r_0850, kms_s_1219r_0850, s_0470, s_1219, s_1233) = Vmax_r_0850 * (1 / kms_s_1219r_0850)^1 * (s_1219^1 - s_0470^1 * s_1233^1 / Keq_r_0850) / (1 + s_1219 / kms_s_1219r_0850 + (1 + s_0470 / kmp_s_0470r_0850) * (1 + s_1233 / kmp_s_1233r_0850) - 1) / intracellular
- function_209(Keq_r_0853, Vmax_r_0853, intracellular, kmp_s_0511r_0853, kmp_s_0763_br_0853, kmp_s_1219r_0853, kms_s_0485r_0853, kms_s_0943r_0853, s_0485, s_0511, s_0763_b, s_0943, s_1219) = Vmax_r_0853 * (1 / kms_s_0485r_0853)^1 * (1 / kms_s_0943r_0853)^1 * (s_0485^1 * s_0943^1 - s_0511^1 * s_0763_b^2 * s_1219^1 / Keq_r_0853) / ((1 + s_0485 / kms_s_0485r_0853) * (1 + s_0943 / kms_s_0943r_0853) + (1 + s_0511 / kmp_s_0511r_0853) * (1 + s_0763_b / kmp_s_0763_br_0853) * (1 + s_1219 / kmp_s_1219r_0853) - 1) / intracellular
- function_210(Keq_r_0856, Vmax_r_0856, intracellular, kmp_s_0397r_0856, kmp_s_0763_br_0856, kmp_s_1349r_0856, kmp_s_1517r_0856, kms_s_0206r_0856, kms_s_1521r_0856, s_0206, s_0397, s_0763_b, s_1349, s_1517, s_1521) = Vmax_r_0856 * (1 / kms_s_0206r_0856)^1 * (1 / kms_s_1521r_0856)^1 * (s_0206^1 * s_1521^1 - s_0397^1 * s_0763_b^2 * s_1349^1 * s_1517^1 / Keq_r_0856) / ((1 + s_0206 / kms_s_0206r_0856) * (1 + s_1521 / kms_s_1521r_0856) + (1 + s_0397 / kmp_s_0397r_0856) * (1 + s_0763_b / kmp_s_0763_br_0856) * (1 + s_1349 / kmp_s_1349r_0856) * (1 + s_1517 / kmp_s_1517r_0856) - 1) / intracellular
- function_211(Keq_r_0859, Vmax_r_0859, intracellular, kmp_s_0400r_0859, kmp_s_0537r_0859, kmp_s_0763_br_0859, kms_s_0446r_0859, kms_s_0539r_0859, s_0400, s_0446, s_0537, s_0539, s_0763_b) = Vmax_r_0859 * (1 / kms_s_0446r_0859)^1 * (1 / kms_s_0539r_0859)^1 * (s_0446^1 * s_0539^1 - s_0400^1 * s_0537^1 * s_0763_b^1 / Keq_r_0859) / ((1 + s_0446 / kms_s_0446r_0859) * (1 + s_0539 / kms_s_0539r_0859) + (1 + s_0400 / kmp_s_0400r_0859) * (1 + s_0537 / kmp_s_0537r_0859) * (1 + s_0763_b / kmp_s_0763_br_0859) - 1) / intracellular
- function_212(Keq_r_0861, Vmax_r_0861, intracellular, kmp_s_0549r_0861, kms_s_0410r_0861, s_0410, s_0549) = Vmax_r_0861 * (1 / kms_s_0410r_0861)^1 * (s_0410^1 - s_0549^1 / Keq_r_0861) / (1 + s_0410 / kms_s_0410r_0861 + 1 + s_0549 / kmp_s_0549r_0861 - 1) / intracellular
- function_213(Keq_r_0865, Vmax_r_0865, intracellular, kmp_s_0264r_0865, kmp_s_0446r_0865, kms_s_0265r_0865, kms_s_0400r_0865, s_0264, s_0265, s_0400, s_0446) = Vmax_r_0865 * (1 / kms_s_0265r_0865)^1 * (1 / kms_s_0400r_0865)^1 * (s_0265^1 * s_0400^1 - s_0264^1 * s_0446^1 / Keq_r_0865) / ((1 + s_0265 / kms_s_0265r_0865) * (1 + s_0400 / kms_s_0400r_0865) + (1 + s_0264 / kmp_s_0264r_0865) * (1 + s_0446 / kmp_s_0446r_0865) - 1) / intracellular
- function_94(Keq_r_0371, Vmax_r_0371, intracellular, kmp_s_0596r_0371, kmp_s_0763_br_0371, kmp_s_1207r_0371, kms_s_1215r_0371, kms_s_1434_br_0371, s_0596, s_0763_b, s_1207, s_1215, s_1434_b) = Vmax_r_0371 * (1 / kms_s_1215r_0371)^1 * (1 / kms_s_1434_br_0371)^1 * (s_1215^1 * s_1434_b^1 - s_0596^1 * s_0763_b^2 * s_1207^1 / Keq_r_0371) / ((1 + s_1215 / kms_s_1215r_0371) * (1 + s_1434_b / kms_s_1434_br_0371) + (1 + s_0596 / kmp_s_0596r_0371) * (1 + s_0763_b / kmp_s_0763_br_0371) * (1 + s_1207 / kmp_s_1207r_0371) - 1) / intracellular
- function_95(Keq_r_0374, Vmax_r_0374, intracellular, kmp_s_0801r_0374, kmp_s_1154r_0374, kms_s_0064r_0374, kms_s_1160r_0374, s_0064, s_0801, s_1154, s_1160) = Vmax_r_0374 * (1 / kms_s_0064r_0374)^1 * (1 / kms_s_1160r_0374)^1 * (s_0064^1 * s_1160^1 - s_0801^1 * s_1154^1 / Keq_r_0374) / ((1 + s_0064 / kms_s_0064r_0374) * (1 + s_1160 / kms_s_1160r_0374) + (1 + s_0801 / kmp_s_0801r_0374) * (1 + s_1154 / kmp_s_1154r_0374) - 1) / intracellular
- function_96(Keq_r_0375, Vmax_r_0375, intracellular, kmp_s_0309r_0375, kmp_s_1091r_0375, kms_s_0601r_0375, kms_s_0763_br_0375, kms_s_1096r_0375, s_0309, s_0601, s_0763_b, s_1091, s_1096) = Vmax_r_0375 * (1 / kms_s_0601r_0375)^1 * (1 / kms_s_0763_br_0375)^1 * (1 / kms_s_1096r_0375)^1 * (s_0601^1 * s_0763_b^1 * s_1096^1 - s_0309^1 * s_1091^1 / Keq_r_0375) / ((1 + s_0601 / kms_s_0601r_0375) * (1 + s_0763_b / kms_s_0763_br_0375) * (1 + s_1096 / kms_s_1096r_0375) + (1 + s_0309 / kmp_s_0309r_0375) * (1 + s_1091 / kmp_s_1091r_0375) - 1) / intracellular
- function_97(Keq_r_0381, Vmax_r_0381, intracellular, kmp_s_0064r_0381, kmp_s_1434_br_0381, kms_s_0763_br_0381, kms_s_1073r_0381, s_0064, s_0763_b, s_1073, s_1434_b) = Vmax_r_0381 * (1 / kms_s_0763_br_0381)^1 * (1 / kms_s_1073r_0381)^1 * (s_0763_b^1 * s_1073^1 - s_0064^1 * s_1434_b^1 / Keq_r_0381) / ((1 + s_0763_b / kms_s_0763_br_0381) * (1 + s_1073 / kms_s_1073r_0381) + (1 + s_0064 / kmp_s_0064r_0381) * (1 + s_1434_b / kmp_s_1434_br_0381) - 1) / intracellular
- function_98(Keq_r_0384, Vmax_r_0384, intracellular, kmp_s_0238r_0384, kmp_s_1434_br_0384, kms_s_0018r_0384, s_0018, s_0238, s_1434_b) = Vmax_r_0384 * (1 / kms_s_0018r_0384)^1 * (s_0018^1 - s_0238^1 * s_1434_b^1 / Keq_r_0384) / (1 + s_0018 / kms_s_0018r_0384 + (1 + s_0238 / kmp_s_0238r_0384) * (1 + s_1434_b / kmp_s_1434_br_0384) - 1) / intracellular
- function_99(Keq_r_0385, Vmax_r_0385, intracellular, kmp_s_0058r_0385, kmp_s_1434_br_0385, kms_s_0007r_0385, s_0007, s_0058, s_1434_b) = Vmax_r_0385 * (1 / kms_s_0007r_0385)^1 * (s_0007^1 - s_0058^1 * s_1434_b^1 / Keq_r_0385) / (1 + s_0007 / kms_s_0007r_0385 + (1 + s_0058 / kmp_s_0058r_0385) * (1 + s_1434_b / kmp_s_1434_br_0385) - 1) / intracellular
- function_100(Keq_r_0386, Vmax_r_0386, intracellular, kmp_s_0400r_0386, kmp_s_0735r_0386, kmp_s_0763_br_0386, kms_s_0446r_0386, kms_s_0734r_0386, s_0400, s_0446, s_0734, s_0735, s_0763_b) = Vmax_r_0386 * (1 / kms_s_0446r_0386)^1 * (1 / kms_s_0734r_0386)^1 * (s_0446^1 * s_0734^1 - s_0400^1 * s_0735^1 * s_0763_b^1 / Keq_r_0386) / ((1 + s_0446 / kms_s_0446r_0386) * (1 + s_0734 / kms_s_0734r_0386) + (1 + s_0400 / kmp_s_0400r_0386) * (1 + s_0735 / kmp_s_0735r_0386) * (1 + s_0763_b / kmp_s_0763_br_0386) - 1) / intracellular
- function_101(Keq_r_0387, Vmax_r_0387, intracellular, kmp_s_0605r_0387, kmp_s_0712r_0387, kms_s_0850r_0387, kms_s_1257r_0387, s_0605, s_0712, s_0850, s_1257) = Vmax_r_0387 * (1 / kms_s_0850r_0387)^1 * (1 / kms_s_1257r_0387)^1 * (s_0850^1 * s_1257^1 - s_0605^1 * s_0712^1 / Keq_r_0387) / ((1 + s_0850 / kms_s_0850r_0387) * (1 + s_1257 / kms_s_1257r_0387) + (1 + s_0605 / kmp_s_0605r_0387) * (1 + s_0712 / kmp_s_0712r_0387) - 1) / intracellular
- function_102(Keq_r_0393, Vmax_r_0393, intracellular, kmp_s_0615r_0393, kmp_s_0706r_0393, kms_s_0616r_0393, kms_s_0710r_0393, s_0615, s_0616, s_0706, s_0710) = Vmax_r_0393 * (1 / kms_s_0616r_0393)^1 * (1 / kms_s_0710r_0393)^1 * (s_0616^1 * s_0710^1 - s_0615^1 * s_0706^1 / Keq_r_0393) / ((1 + s_0616 / kms_s_0616r_0393) * (1 + s_0710 / kms_s_0710r_0393) + (1 + s_0615 / kmp_s_0615r_0393) * (1 + s_0706 / kmp_s_0706r_0393) - 1) / intracellular
- function_103(Keq_r_0394, Vmax_r_0394, intracellular, kmp_s_0616r_0394, kmp_s_0763_br_0394, kmp_s_1011r_0394, kms_s_0615r_0394, s_0615, s_0616, s_0763_b, s_1011) = Vmax_r_0394 * (1 / kms_s_0615r_0394)^1 * (s_0615^1 - s_0616^1 * s_0763_b^1 * s_1011^1 / Keq_r_0394) / (1 + s_0615 / kms_s_0615r_0394 + (1 + s_0616 / kmp_s_0616r_0394) * (1 + s_0763_b / kmp_s_0763_br_0394) * (1 + s_1011 / kmp_s_1011r_0394) - 1) / intracellular
- function_104(Keq_r_0398, Vmax_r_0398, intracellular, kmp_s_1243r_0398, kmp_s_1434_br_0398, kms_s_0193r_0398, s_0193, s_1243, s_1434_b) = Vmax_r_0398 * (1 / kms_s_0193r_0398)^1 * (s_0193^1 - s_1243^1 * s_1434_b^1 / Keq_r_0398) / (1 + s_0193 / kms_s_0193r_0398 + (1 + s_1243 / kmp_s_1243r_0398) * (1 + s_1434_b / kmp_s_1434_br_0398) - 1) / intracellular
- function_105(Keq_r_0417, Vmax_r_0417, intracellular, kmp_s_0470r_0417, kmp_s_0514r_0417, kmp_s_0574r_0417, kmp_s_1091r_0417, kmp_s_1434_br_0417, kms_s_0763_br_0417, kms_s_1005r_0417, kms_s_1096r_0417, kms_s_1132r_0417, s_0470, s_0514, s_0574, s_0763_b, s_1005, s_1091, s_1096, s_1132, s_1434_b) = Vmax_r_0417 * (1 / kms_s_0763_br_0417)^3 * (1 / kms_s_1005r_0417)^1 * (1 / kms_s_1096r_0417)^2 * (1 / kms_s_1132r_0417)^1 * (s_0763_b^3 * s_1005^1 * s_1096^2 * s_1132^1 - s_0470^1 * s_0514^1 * s_0574^1 * s_1091^2 * s_1434_b^1 / Keq_r_0417) / ((1 + s_0763_b / kms_s_0763_br_0417) * (1 + s_1005 / kms_s_1005r_0417) * (1 + s_1096 / kms_s_1096r_0417) * (1 + s_1132 / kms_s_1132r_0417) + (1 + s_0470 / kmp_s_0470r_0417) * (1 + s_0514 / kmp_s_0514r_0417) * (1 + s_0574 / kmp_s_0574r_0417) * (1 + s_1091 / kmp_s_1091r_0417) * (1 + s_1434_b / kmp_s_1434_br_0417) - 1) / intracellular
- function_106(Keq_r_0418, Vmax_r_0418, intracellular, kmp_s_0470r_0418, kmp_s_0514r_0418, kmp_s_0968r_0418, kmp_s_1091r_0418, kmp_s_1434_br_0418, kms_s_0574r_0418, kms_s_0763_br_0418, kms_s_1005r_0418, kms_s_1096r_0418, s_0470, s_0514, s_0574, s_0763_b, s_0968, s_1005, s_1091, s_1096, s_1434_b) = Vmax_r_0418 * (1 / kms_s_0574r_0418)^1 * (1 / kms_s_0763_br_0418)^3 * (1 / kms_s_1005r_0418)^1 * (1 / kms_s_1096r_0418)^2 * (s_0574^1 * s_0763_b^3 * s_1005^1 * s_1096^2 - s_0470^1 * s_0514^1 * s_0968^1 * s_1091^2 * s_1434_b^1 / Keq_r_0418) / ((1 + s_0574 / kms_s_0574r_0418) * (1 + s_0763_b / kms_s_0763_br_0418) * (1 + s_1005 / kms_s_1005r_0418) * (1 + s_1096 / kms_s_1096r_0418) + (1 + s_0470 / kmp_s_0470r_0418) * (1 + s_0514 / kmp_s_0514r_0418) * (1 + s_0968 / kmp_s_0968r_0418) * (1 + s_1091 / kmp_s_1091r_0418) * (1 + s_1434_b / kmp_s_1434_br_0418) - 1) / intracellular
- function_107(Keq_r_0419, Vmax_r_0419, intracellular, kmp_s_0470r_0419, kmp_s_0514r_0419, kmp_s_1028r_0419, kmp_s_1091r_0419, kmp_s_1434_br_0419, kms_s_0763_br_0419, kms_s_0968r_0419, kms_s_1005r_0419, kms_s_1096r_0419, s_0470, s_0514, s_0763_b, s_0968, s_1005, s_1028, s_1091, s_1096, s_1434_b) = Vmax_r_0419 * (1 / kms_s_0763_br_0419)^3 * (1 / kms_s_0968r_0419)^1 * (1 / kms_s_1005r_0419)^1 * (1 / kms_s_1096r_0419)^2 * (s_0763_b^3 * s_0968^1 * s_1005^1 * s_1096^2 - s_0470^1 * s_0514^1 * s_1028^1 * s_1091^2 * s_1434_b^1 / Keq_r_0419) / ((1 + s_0763_b / kms_s_0763_br_0419) * (1 + s_0968 / kms_s_0968r_0419) * (1 + s_1005 / kms_s_1005r_0419) * (1 + s_1096 / kms_s_1096r_0419) + (1 + s_0470 / kmp_s_0470r_0419) * (1 + s_0514 / kmp_s_0514r_0419) * (1 + s_1028 / kmp_s_1028r_0419) * (1 + s_1091 / kmp_s_1091r_0419) * (1 + s_1434_b / kmp_s_1434_br_0419) - 1) / intracellular
- function_108(Keq_r_0421, Vmax_r_0421, intracellular, kmp_s_0470r_0421, kmp_s_0514r_0421, kmp_s_1091r_0421, kmp_s_1170r_0421, kmp_s_1434_br_0421, kms_s_0763_br_0421, kms_s_1005r_0421, kms_s_1028r_0421, kms_s_1096r_0421, s_0470, s_0514, s_0763_b, s_1005, s_1028, s_1091, s_1096, s_1170, s_1434_b) = Vmax_r_0421 * (1 / kms_s_0763_br_0421)^3 * (1 / kms_s_1005r_0421)^1 * (1 / kms_s_1028r_0421)^1 * (1 / kms_s_1096r_0421)^2 * (s_0763_b^3 * s_1005^1 * s_1028^1 * s_1096^2 - s_0470^1 * s_0514^1 * s_1091^2 * s_1170^1 * s_1434_b^1 / Keq_r_0421) / ((1 + s_0763_b / kms_s_0763_br_0421) * (1 + s_1005 / kms_s_1005r_0421) * (1 + s_1028 / kms_s_1028r_0421) * (1 + s_1096 / kms_s_1096r_0421) + (1 + s_0470 / kmp_s_0470r_0421) * (1 + s_0514 / kmp_s_0514r_0421) * (1 + s_1091 / kmp_s_1091r_0421) * (1 + s_1170 / kmp_s_1170r_0421) * (1 + s_1434_b / kmp_s_1434_br_0421) - 1) / intracellular
- function_109(Keq_r_0423, Vmax_r_0423, intracellular, kmp_s_0470r_0423, kmp_s_0514r_0423, kmp_s_1091r_0423, kmp_s_1329r_0423, kmp_s_1434_br_0423, kms_s_0763_br_0423, kms_s_1005r_0423, kms_s_1096r_0423, kms_s_1170r_0423, s_0470, s_0514, s_0763_b, s_1005, s_1091, s_1096, s_1170, s_1329, s_1434_b) = Vmax_r_0423 * (1 / kms_s_0763_br_0423)^3 * (1 / kms_s_1005r_0423)^1 * (1 / kms_s_1096r_0423)^2 * (1 / kms_s_1170r_0423)^1 * (s_0763_b^3 * s_1005^1 * s_1096^2 * s_1170^1 - s_0470^1 * s_0514^1 * s_1091^2 * s_1329^1 * s_1434_b^1 / Keq_r_0423) / ((1 + s_0763_b / kms_s_0763_br_0423) * (1 + s_1005 / kms_s_1005r_0423) * (1 + s_1096 / kms_s_1096r_0423) * (1 + s_1170 / kms_s_1170r_0423) + (1 + s_0470 / kmp_s_0470r_0423) * (1 + s_0514 / kmp_s_0514r_0423) * (1 + s_1091 / kmp_s_1091r_0423) * (1 + s_1329 / kmp_s_1329r_0423) * (1 + s_1434_b / kmp_s_1434_br_0423) - 1) / intracellular
- function_110(Keq_r_0425, Vmax_r_0425, intracellular, kmp_s_0470r_0425, kmp_s_0514r_0425, kmp_s_0987r_0425, kmp_s_1091r_0425, kmp_s_1434_br_0425, kms_s_0763_br_0425, kms_s_1005r_0425, kms_s_1096r_0425, kms_s_1329r_0425, s_0470, s_0514, s_0763_b, s_0987, s_1005, s_1091, s_1096, s_1329, s_1434_b) = Vmax_r_0425 * (1 / kms_s_0763_br_0425)^9 * (1 / kms_s_1005r_0425)^3 * (1 / kms_s_1096r_0425)^6 * (1 / kms_s_1329r_0425)^1 * (s_0763_b^9 * s_1005^3 * s_1096^6 * s_1329^1 - s_0470^3 * s_0514^3 * s_0987^1 * s_1091^6 * s_1434_b^3 / Keq_r_0425) / ((1 + s_0763_b / kms_s_0763_br_0425) * (1 + s_1005 / kms_s_1005r_0425) * (1 + s_1096 / kms_s_1096r_0425) * (1 + s_1329 / kms_s_1329r_0425) + (1 + s_0470 / kmp_s_0470r_0425) * (1 + s_0514 / kmp_s_0514r_0425) * (1 + s_0987 / kmp_s_0987r_0425) * (1 + s_1091 / kmp_s_1091r_0425) * (1 + s_1434_b / kmp_s_1434_br_0425) - 1) / intracellular
- function_111(Keq_r_0429, Vmax_r_0429, intracellular, kmp_s_0470r_0429, kmp_s_0514r_0429, kmp_s_0582r_0429, kmp_s_1091r_0429, kmp_s_1434_br_0429, kms_s_0763_br_0429, kms_s_1005r_0429, kms_s_1096r_0429, kms_s_1140r_0429, s_0470, s_0514, s_0582, s_0763_b, s_1005, s_1091, s_1096, s_1140, s_1434_b) = Vmax_r_0429 * (1 / kms_s_0763_br_0429)^3 * (1 / kms_s_1005r_0429)^1 * (1 / kms_s_1096r_0429)^2 * (1 / kms_s_1140r_0429)^1 * (s_0763_b^3 * s_1005^1 * s_1096^2 * s_1140^1 - s_0470^1 * s_0514^1 * s_0582^1 * s_1091^2 * s_1434_b^1 / Keq_r_0429) / ((1 + s_0763_b / kms_s_0763_br_0429) * (1 + s_1005 / kms_s_1005r_0429) * (1 + s_1096 / kms_s_1096r_0429) * (1 + s_1140 / kms_s_1140r_0429) + (1 + s_0470 / kmp_s_0470r_0429) * (1 + s_0514 / kmp_s_0514r_0429) * (1 + s_0582 / kmp_s_0582r_0429) * (1 + s_1091 / kmp_s_1091r_0429) * (1 + s_1434_b / kmp_s_1434_br_0429) - 1) / intracellular
- function_137(Keq_r_0529, Vmax_r_0529, intracellular, kmp_s_0659r_0529, kmp_s_0735r_0529, kms_s_0657r_0529, kms_s_1315r_0529, s_0657, s_0659, s_0735, s_1315) = Vmax_r_0529 * (1 / kms_s_0657r_0529)^1 * (1 / kms_s_1315r_0529)^1 * (s_0657^1 * s_1315^1 - s_0659^1 * s_0735^1 / Keq_r_0529) / ((1 + s_0657 / kms_s_0657r_0529) * (1 + s_1315 / kms_s_1315r_0529) + (1 + s_0659 / kmp_s_0659r_0529) * (1 + s_0735 / kmp_s_0735r_0529) - 1) / intracellular
- function_138(Keq_r_0530, Vmax_r_0530, intracellular, kmp_s_1082r_0530, kmp_s_1315r_0530, kms_s_0735r_0530, kms_s_0763_br_0530, kms_s_1087r_0530, s_0735, s_0763_b, s_1082, s_1087, s_1315) = Vmax_r_0530 * (1 / kms_s_0735r_0530)^1 * (1 / kms_s_0763_br_0530)^1 * (1 / kms_s_1087r_0530)^1 * (s_0735^1 * s_0763_b^1 * s_1087^1 - s_1082^1 * s_1315^1 / Keq_r_0530) / ((1 + s_0735 / kms_s_0735r_0530) * (1 + s_0763_b / kms_s_0763_br_0530) * (1 + s_1087 / kms_s_1087r_0530) + (1 + s_1082 / kmp_s_1082r_0530) * (1 + s_1315 / kmp_s_1315r_0530) - 1) / intracellular
- function_170(Keq_r_0638, Vmax_r_0638, intracellular, kmp_s_1257r_0638, kms_s_0850r_0638, s_0850, s_1257) = Vmax_r_0638 * (1 / kms_s_0850r_0638)^1 * (s_0850^1 - s_1257^1 / Keq_r_0638) / (1 + s_0850 / kms_s_0850r_0638 + 1 + s_1257 / kmp_s_1257r_0638 - 1) / intracellular
- function_171(Keq_r_0640, Vmax_r_0640, intracellular, kmp_s_0007r_0640, kmp_s_1091r_0640, kms_s_0042r_0640, kms_s_0763_br_0640, kms_s_1096r_0640, s_0007, s_0042, s_0763_b, s_1091, s_1096) = Vmax_r_0640 * (1 / kms_s_0042r_0640)^1 * (1 / kms_s_0763_br_0640)^1 * (1 / kms_s_1096r_0640)^1 * (s_0042^1 * s_0763_b^1 * s_1096^1 - s_0007^1 * s_1091^1 / Keq_r_0640) / ((1 + s_0042 / kms_s_0042r_0640) * (1 + s_0763_b / kms_s_0763_br_0640) * (1 + s_1096 / kms_s_1096r_0640) + (1 + s_0007 / kmp_s_0007r_0640) * (1 + s_1091 / kmp_s_1091r_0640) - 1) / intracellular
- function_172(Keq_r_0647, Vmax_r_0647, intracellular, kmp_s_0185r_0647, kmp_s_0863r_0647, kms_s_0899r_0647, kms_s_1277r_0647, s_0185, s_0863, s_0899, s_1277) = Vmax_r_0647 * (1 / kms_s_0899r_0647)^1 * (1 / kms_s_1277r_0647)^1 * (s_0899^1 * s_1277^1 - s_0185^1 * s_0863^1 / Keq_r_0647) / ((1 + s_0899 / kms_s_0899r_0647) * (1 + s_1277 / kms_s_1277r_0647) + (1 + s_0185 / kmp_s_0185r_0647) * (1 + s_0863 / kmp_s_0863r_0647) - 1) / intracellular
- function_173(Keq_r_0650, Vmax_r_0650, intracellular, kmp_s_0434r_0650, kmp_s_0605r_0650, kmp_s_0867r_0650, kmp_s_1082r_0650, kms_s_0446r_0650, kms_s_0763_br_0650, kms_s_0861r_0650, kms_s_1087r_0650, s_0434, s_0446, s_0605, s_0763_b, s_0861, s_0867, s_1082, s_1087) = Vmax_r_0650 * (1 / kms_s_0446r_0650)^1 * (1 / kms_s_0763_br_0650)^1 * (1 / kms_s_0861r_0650)^1 * (1 / kms_s_1087r_0650)^1 * (s_0446^1 * s_0763_b^1 * s_0861^1 * s_1087^1 - s_0434^1 * s_0605^1 * s_0867^1 * s_1082^1 / Keq_r_0650) / ((1 + s_0446 / kms_s_0446r_0650) * (1 + s_0763_b / kms_s_0763_br_0650) * (1 + s_0861 / kms_s_0861r_0650) * (1 + s_1087 / kms_s_1087r_0650) + (1 + s_0434 / kmp_s_0434r_0650) * (1 + s_0605 / kmp_s_0605r_0650) * (1 + s_0867 / kmp_s_0867r_0650) * (1 + s_1082 / kmp_s_1082r_0650) - 1) / intracellular
- function_174(Keq_r_0657, Vmax_r_0657, intracellular, kmp_s_0120r_0657, kmp_s_0763_br_0657, kmp_s_1434_br_0657, kms_s_0905r_0657, s_0120, s_0763_b, s_0905, s_1434_b) = Vmax_r_0657 * (1 / kms_s_0905r_0657)^1 * (s_0905^1 - s_0120^1 * s_0763_b^1 * s_1434_b^1 / Keq_r_0657) / (1 + s_0905 / kms_s_0905r_0657 + (1 + s_0120 / kmp_s_0120r_0657) * (1 + s_0763_b / kmp_s_0763_br_0657) * (1 + s_1434_b / kmp_s_1434_br_0657) - 1) / intracellular
- function_201(Keq_r_0789, Vmax_r_0789, intracellular, kmp_s_0763_br_0789, kmp_s_0887r_0789, kmp_s_1207r_0789, kms_s_0469r_0789, kms_s_1151r_0789, s_0469, s_0763_b, s_0887, s_1151, s_1207) = Vmax_r_0789 * (1 / kms_s_0469r_0789)^1 * (1 / kms_s_1151r_0789)^1 * (s_0469^1 * s_1151^1 - s_0763_b^1 * s_0887^1 * s_1207^1 / Keq_r_0789) / ((1 + s_0469 / kms_s_0469r_0789) * (1 + s_1151 / kms_s_1151r_0789) + (1 + s_0763_b / kmp_s_0763_br_0789) * (1 + s_0887 / kmp_s_0887r_0789) * (1 + s_1207 / kmp_s_1207r_0789) - 1) / intracellular
- function_202(Keq_r_0791, Vmax_r_0791, intracellular, kmp_s_1071r_0791, kmp_s_1151r_0791, kms_s_0899r_0791, kms_s_1051r_0791, s_0899, s_1051, s_1071, s_1151) = Vmax_r_0791 * (1 / kms_s_0899r_0791)^1 * (1 / kms_s_1051r_0791)^1 * (s_0899^1 * s_1051^1 - s_1071^1 * s_1151^1 / Keq_r_0791) / ((1 + s_0899 / kms_s_0899r_0791) * (1 + s_1051 / kms_s_1051r_0791) + (1 + s_1071 / kmp_s_1071r_0791) * (1 + s_1151 / kmp_s_1151r_0791) - 1) / intracellular
- function_203(Keq_r_0793, Vmax_r_0793, intracellular, kmp_s_0605r_0793, kmp_s_1155r_0793, kms_s_0331r_0793, kms_s_1154r_0793, s_0331, s_0605, s_1154, s_1155) = Vmax_r_0793 * (1 / kms_s_0331r_0793)^1 * (1 / kms_s_1154r_0793)^1 * (s_0331^1 * s_1154^1 - s_0605^1 * s_1155^1 / Keq_r_0793) / ((1 + s_0331 / kms_s_0331r_0793) * (1 + s_1154 / kms_s_1154r_0793) + (1 + s_0605 / kmp_s_0605r_0793) * (1 + s_1155 / kmp_s_1155r_0793) - 1) / intracellular
- function_204(Keq_r_0794, Vmax_r_0794, intracellular, kmp_s_0470r_0794, kmp_s_1417r_0794, kms_s_0763_br_0794, kms_s_1155r_0794, s_0470, s_0763_b, s_1155, s_1417) = Vmax_r_0794 * (1 / kms_s_0763_br_0794)^1 * (1 / kms_s_1155r_0794)^1 * (s_0763_b^1 * s_1155^1 - s_0470^1 * s_1417^1 / Keq_r_0794) / ((1 + s_0763_b / kms_s_0763_br_0794) * (1 + s_1155 / kms_s_1155r_0794) + (1 + s_0470 / kmp_s_0470r_0794) * (1 + s_1417 / kmp_s_1417r_0794) - 1) / intracellular
- function_205(Keq_r_0825, Vmax_r_0825, intracellular, kmp_s_0185r_0825, kmp_s_0936r_0825, kms_s_0859r_0825, kms_s_0899r_0825, s_0185, s_0859, s_0899, s_0936) = Vmax_r_0825 * (1 / kms_s_0859r_0825)^1 * (1 / kms_s_0899r_0825)^1 * (s_0859^1 * s_0899^1 - s_0185^1 * s_0936^1 / Keq_r_0825) / ((1 + s_0859 / kms_s_0859r_0825) * (1 + s_0899 / kms_s_0899r_0825) + (1 + s_0185 / kmp_s_0185r_0825) * (1 + s_0936 / kmp_s_0936r_0825) - 1) / intracellular
- function_206(Keq_r_0831, Vmax_r_0831, intracellular, kmp_s_0763_br_0831, kmp_s_1226r_0831, kmp_s_1290r_0831, kms_s_1233r_0831, kms_s_1293r_0831, s_0763_b, s_1226, s_1233, s_1290, s_1293) = Vmax_r_0831 * (1 / kms_s_1233r_0831)^1 * (1 / kms_s_1293r_0831)^1 * (s_1233^1 * s_1293^1 - s_0763_b^1 * s_1226^1 * s_1290^1 / Keq_r_0831) / ((1 + s_1233 / kms_s_1233r_0831) * (1 + s_1293 / kms_s_1293r_0831) + (1 + s_0763_b / kmp_s_0763_br_0831) * (1 + s_1226 / kmp_s_1226r_0831) * (1 + s_1290 / kmp_s_1290r_0831) - 1) / intracellular
- function_235(Keq_r_0938, Vmax_r_0938, intracellular, kmp_s_0366r_0938, kmp_s_0470r_0938, kms_s_0763_br_0938, kms_s_1277r_0938, s_0366, s_0470, s_0763_b, s_1277) = Vmax_r_0938 * (1 / kms_s_0763_br_0938)^1 * (1 / kms_s_1277r_0938)^1 * (s_0763_b^1 * s_1277^1 - s_0366^1 * s_0470^1 / Keq_r_0938) / ((1 + s_0763_b / kms_s_0763_br_0938) * (1 + s_1277 / kms_s_1277r_0938) + (1 + s_0366 / kmp_s_0366r_0938) * (1 + s_0470 / kmp_s_0470r_0938) - 1) / intracellular
- function_236(Keq_r_0940, Vmax_r_0940, intracellular, kmp_s_0380r_0940, kmp_s_0470r_0940, kmp_s_1087r_0940, kms_s_0514r_0940, kms_s_1082r_0940, kms_s_1277r_0940, s_0380, s_0470, s_0514, s_1082, s_1087, s_1277) = Vmax_r_0940 * (1 / kms_s_0514r_0940)^1 * (1 / kms_s_1082r_0940)^1 * (1 / kms_s_1277r_0940)^1 * (s_0514^1 * s_1082^1 * s_1277^1 - s_0380^1 * s_0470^1 * s_1087^1 / Keq_r_0940) / ((1 + s_0514 / kms_s_0514r_0940) * (1 + s_1082 / kms_s_1082r_0940) * (1 + s_1277 / kms_s_1277r_0940) + (1 + s_0380 / kmp_s_0380r_0940) * (1 + s_0470 / kmp_s_0470r_0940) * (1 + s_1087 / kmp_s_1087r_0940) - 1) / intracellular
- function_237(Keq_r_0941, Vmax_r_0941, intracellular, kmp_s_0446r_0941, kmp_s_1277r_0941, kms_s_0400r_0941, kms_s_0763_br_0941, kms_s_1243r_0941, s_0400, s_0446, s_0763_b, s_1243, s_1277) = Vmax_r_0941 * (1 / kms_s_0400r_0941)^1 * (1 / kms_s_0763_br_0941)^1 * (1 / kms_s_1243r_0941)^1 * (s_0400^1 * s_0763_b^1 * s_1243^1 - s_0446^1 * s_1277^1 / Keq_r_0941) / ((1 + s_0400 / kms_s_0400r_0941) * (1 + s_0763_b / kms_s_0763_br_0941) * (1 + s_1243 / kms_s_1243r_0941) + (1 + s_0446 / kmp_s_0446r_0941) * (1 + s_1277 / kmp_s_1277r_0941) - 1) / intracellular
- function_238(Keq_r_0948, Vmax_r_0948, intracellular, kmp_s_0335r_0948, kmp_s_1207r_0948, kmp_s_1434_br_0948, kms_s_0163r_0948, kms_s_0320r_0948, s_0163, s_0320, s_0335, s_1207, s_1434_b) = Vmax_r_0948 * (1 / kms_s_0163r_0948)^1 * (1 / kms_s_0320r_0948)^1 * (s_0163^1 * s_0320^1 - s_0335^1 * s_1207^1 * s_1434_b^2 / Keq_r_0948) / ((1 + s_0163 / kms_s_0163r_0948) * (1 + s_0320 / kms_s_0320r_0948) + (1 + s_0335 / kmp_s_0335r_0948) * (1 + s_1207 / kmp_s_1207r_0948) * (1 + s_1434_b / kmp_s_1434_br_0948) - 1) / intracellular
- function_239(Keq_r_0949, Vmax_r_0949, intracellular, kmp_s_0320r_0949, kmp_s_1283r_0949, kms_s_0335r_0949, s_0320, s_0335, s_1283) = Vmax_r_0949 * (1 / kms_s_0335r_0949)^2 * (s_0335^2 - s_0320^1 * s_1283^1 / Keq_r_0949) / (1 + s_0335 / kms_s_0335r_0949 + (1 + s_0320 / kmp_s_0320r_0949) * (1 + s_1283 / kmp_s_1283r_0949) - 1) / intracellular
- function_240(Keq_r_0951, Vmax_r_0951, intracellular, kmp_s_0562r_0951, kmp_s_1434_br_0951, kmp_s_1517r_0951, kms_s_0400r_0951, kms_s_1521r_0951, s_0400, s_0562, s_1434_b, s_1517, s_1521) = Vmax_r_0951 * (1 / kms_s_0400r_0951)^1 * (1 / kms_s_1521r_0951)^1 * (s_0400^1 * s_1521^1 - s_0562^1 * s_1434_b^1 * s_1517^1 / Keq_r_0951) / ((1 + s_0400 / kms_s_0400r_0951) * (1 + s_1521 / kms_s_1521r_0951) + (1 + s_0562 / kmp_s_0562r_0951) * (1 + s_1434_b / kmp_s_1434_br_0951) * (1 + s_1517 / kmp_s_1517r_0951) - 1) / intracellular
- function_241(Keq_r_0955, Vmax_r_0955, intracellular, kmp_s_0591r_0955, kmp_s_1434_br_0955, kmp_s_1517r_0955, kms_s_0706r_0955, kms_s_1521r_0955, s_0591, s_0706, s_1434_b, s_1517, s_1521) = Vmax_r_0955 * (1 / kms_s_0706r_0955)^1 * (1 / kms_s_1521r_0955)^1 * (s_0706^1 * s_1521^1 - s_0591^1 * s_1434_b^1 * s_1517^1 / Keq_r_0955) / ((1 + s_0706 / kms_s_0706r_0955) * (1 + s_1521 / kms_s_1521r_0955) + (1 + s_0591 / kmp_s_0591r_0955) * (1 + s_1434_b / kmp_s_1434_br_0955) * (1 + s_1517 / kmp_s_1517r_0955) - 1) / intracellular
- function_242(Keq_r_0957, Vmax_r_0957, intracellular, kmp_s_0622r_0957, kmp_s_1434_br_0957, kmp_s_1517r_0957, kms_s_1411r_0957, kms_s_1521r_0957, s_0622, s_1411, s_1434_b, s_1517, s_1521) = Vmax_r_0957 * (1 / kms_s_1411r_0957)^1 * (1 / kms_s_1521r_0957)^1 * (s_1411^1 * s_1521^1 - s_0622^1 * s_1434_b^1 * s_1517^1 / Keq_r_0957) / ((1 + s_1411 / kms_s_1411r_0957) * (1 + s_1521 / kms_s_1521r_0957) + (1 + s_0622 / kmp_s_0622r_0957) * (1 + s_1434_b / kmp_s_1434_br_0957) * (1 + s_1517 / kmp_s_1517r_0957) - 1) / intracellular
- function_243(Keq_r_0959, Vmax_r_0959, intracellular, kmp_s_0566r_0959, kmp_s_1434_br_0959, kmp_s_1517r_0959, kms_s_0446r_0959, kms_s_1521r_0959, s_0446, s_0566, s_1434_b, s_1517, s_1521) = Vmax_r_0959 * (1 / kms_s_0446r_0959)^1 * (1 / kms_s_1521r_0959)^1 * (s_0446^1 * s_1521^1 - s_0566^1 * s_1434_b^1 * s_1517^1 / Keq_r_0959) / ((1 + s_0446 / kms_s_0446r_0959) * (1 + s_1521 / kms_s_1521r_0959) + (1 + s_0566 / kmp_s_0566r_0959) * (1 + s_1434_b / kmp_s_1434_br_0959) * (1 + s_1517 / kmp_s_1517r_0959) - 1) / intracellular
- function_244(Keq_r_0963, Vmax_r_0963, intracellular, kmp_s_0427r_0963, kms_s_0557r_0963, s_0427, s_0557) = Vmax_r_0963 * (1 / kms_s_0557r_0963)^1 * (s_0557^1 - s_0427^1 / Keq_r_0963) / (1 + s_0557 / kms_s_0557r_0963 + 1 + s_0427 / kmp_s_0427r_0963 - 1) / intracellular

This is Stanford2013 - Kinetic model of yeast metabolic network (standard) (BioModels BIOMD0000000496).

Organism: Saccharomyces cerevisiae
Publication: PMID 24324546
Annotated as: GO:0008152, GO:1901576

Stanford2013 - Kinetic model of yeast metabolic network (standard)
Large-scale model construction based on a logical layering of data such as reaction fluxes, metabolite concentrations, and kinetic constants.
This model is described in the article:
Systematic construction of kinetic models from genome-scale metabolic networks.
Stanford NJ, Lubitz T, Smallbone K, Klipp E, Mendes P, Liebermeister W.
PLoS ONE 2013; 8(11): e79195
Abstract:
The quantitative effects of environmental and genetic perturbations on metabolism can be studied in silico using kinetic models. We present a strategy for large-scale model construction based on a logical layering of data such as reaction fluxes, metabolite concentrations, and kinetic constants. The resulting models contain realistic standard rate laws and plausible parameters, adhere to the laws of thermodynamics, and reproduce a predefined steady state. These features have not been simultaneously achieved by previous workflows. We demonstrate the advantages and limitations of the workflow by translating the yeast consensus metabolic network into a kinetic model. Despite crudely selected data, the model shows realistic control behaviour, a stable dynamic, and realistic response to perturbations in extracellular glucose concentrations. The paper concludes by outlining how new data can continuously be fed into the workflow and how iterative model building can assist in directing experiments.
[corrections made to the model compared to the paper, optional] (part 14 of 16)